SynGO synapse annotation of Pacsin1
GO-CAM causal activity model. Organism: Mus musculus.
Rationale: The authors generate a syndapin 1 KO mouse. In figure 3 they use FM1-43 uptake assays to measure endocytosis in cultured hippocampal neurons. At low frequency stimulation there was a very small decrease in FM1-43 dye uptake but at higher frequency stimulation there was larger relative decrease in SV endocytosis when comparing KO to wt. In figure 4 they use EM in the mouse retina. This synapse fires extensively in the dark. Shifting to light causes a strong compensatory endocytosis. The synapses from KO mice showed numerous irregularities when shifting to light including accumulation of clathrin-coated pits at the plasma membrane and alterations in SV size. In figure 7, the authors use whole-cell recordings from CA1 pyramidal neurons of syndapin I KO mice and observe reduced frequencies of miniature excitatory and inhibitory potentials consistent with a defect in synaptic vesicle recycling in syndapin I KO neurons. 19/6/2017 Pim - Literal: "Detailed molecular analyses demonstrate that syndapin I plays an important role in the recruitment of all dynamin isoforms, central players in vesicle fission reactions, to the membrane." Since syndapin seems involved in the recruitment of dynamin I do no classify this protein as a "regulator of..." SVE.. Experimental description: From the abstract, "Syndapin I knockout (KO) mice...".

Annotated activities:
1. activity of Pacsin1 [PMID 21926968]
   part of: synaptic vesicle endocytosis (occurs in hippocampal formation) [PMID 21926968]

Gene products: Pacsin1